Glycan: (LRha)1 (Man)1
KEGG glycan G09525

Properties
Mass: 326.3
Composition: (LRha)1 (Man)1

Cross-references
CCSD
GlyTouCan: G00367PP
JCGGDB: JCGG-STR014779
